TEAD4 (Homo sapiens): relations recorded in Comparative Toxicogenomics Database
Pathway Commons computed the links between genes from records about chemicals. Many just mean that two genes share a chemical or a treatment in the cited papers.

TEAD4 has its state changed by AQP7 [PMID 11972053, 32406909]; AQP9 [PMID 11972053, 19341753, 32406909]; AS3MT [PMID 28537708, 32406909]; CTSL [PMID 23968587, 32406909]; GSTO1 [PMID 16930657, 32406909]; PNP [PMID 12928150, 19248796, 32406909]; SLCO1B1 [PMID 16479312, 32406909].
TEAD4 is affected by (-)-demecolcine [PMID 23649840]; (-)-epigallocatechin 3-gallate [PMID 22079256]; 2-methylcholine [PMID 21179406]; 3-methylcholanthrene [PMID 20348232]; Aflatoxin B2 alpha [PMID 30157460]; CH-223191 [PMID 28655636]; Copper [PMID 20971185]; Resveratrol [PMID 23557933]; S-(1,2-dichlorovinyl)-L-cysteine [PMID 35811015]; acrolein [PMID 32699268]; aflatoxin B1 [PMID 30157460]; all-trans-retinoic acid [PMID 23724009]; alpha-pinene [PMID 32699268]; arsenite(3-) [PMID 32406909]; benzo[a]pyrene [PMID 27901495, 30157460]; benzo[a]pyrene diol epoxide I [PMID 19150397]; benzo[e]pyrene [PMID 30157460]; calcitriol [PMID 21592394]; carbamazepine [PMID 25979313]; cisplatin [PMID 27392435]; cyclosporin A [PMID 22147139, 27989131]; doxorubicin [PMID 29803840]; hydrogen peroxide [PMID 23410634]; leflunomide [PMID 28988120]; menadione [PMID 23410634].
TEAD4 is affected by methapyrilene [PMID 30157460]; nickel atom [PMID 24768652, 25583101]; ozone [PMID 32699268]; potassium chromate [PMID 22079256]; reactive oxygen species [PMID 25800948]; rofecoxib [PMID 17070997]; sunitinib [PMID 31533062]; tert-butyl hydroperoxide [PMID 15336504, 23410634]; testosterone [PMID 21592394]; valproic acid [PMID 23179753, 28001369, 29154799]; volatile organic compound [PMID 32699268].
TEAD4 is in a complex with AHR; G3BP1.